PIGY (Homo sapiens): relations recorded in Comparative Toxicogenomics Database
Pathway Commons computed the links between genes from records about chemicals. Many just mean that two genes share a chemical or a treatment in the cited papers.

PIGY has its state changed by AQP7 [PMID 11972053, 32406909]; AQP9 [PMID 11972053, 19341753, 32406909]; AS3MT [PMID 28537708, 32406909]; CTSL [PMID 23968587, 32406909]; GSTO1 [PMID 16930657, 32406909]; PNP [PMID 12928150, 19248796, 32406909]; SLCO1B1 [PMID 16479312, 32406909].
PIGY is affected by CGP 52608 [PMID 28238834]; Gold [PMID 25523186]; Lactic Acid [PMID 30851411]; arsenite(3-) [PMID 32406909]; benzo[a]pyrene [PMID 27901495]; cadmium atom [PMID 35301059]; chloropicrin [PMID 26352163]; copper(II) sulfate [PMID 19549813]; perfluorooctane-1-sulfonic acid [PMID 25812627]; perfluorooctanoic acid [PMID 25812627]; valproic acid [PMID 29154799].
PIGY is in a complex with G3BP1; RORA.